Curated chemical-gene interactions, Comparative Toxicogenomics Database
Organism: Mus musculus

Interactions in context:
- [the compound co-treated with C 021 compound co-treated with Maraviroc] results in increased expression of ACTN2 mRNA (PMID 31023824)
- [the compound co-treated with C 021 compound co-treated with Maraviroc] results in increased expression of ACTN2 protein (PMID 31023824)
- [the compound co-treated with C 021 compound co-treated with Maraviroc] results in decreased expression of COL1A1 mRNA (PMID 31023824)
- [the compound co-treated with C 021 compound co-treated with Maraviroc] results in decreased expression of COL1A2 mRNA (PMID 31023824)
- [the compound co-treated with C 021 compound co-treated with Maraviroc] results in increased expression of MYH6 mRNA (PMID 31023824)
- [the compound co-treated with C 021 compound co-treated with Maraviroc] results in increased expression of RYR2 mRNA (PMID 31023824)
- [the compound co-treated with C 021 compound co-treated with Maraviroc] results in increased expression of TNNT2 mRNA (PMID 31023824)
- [the compound co-treated with C 021 compound co-treated with Maraviroc] results in increased expression of TNNT2 protein (PMID 31023824)

Effects on cell and tissue processes:
- [the compound co-treated with C 021 compound co-treated with Maraviroc] inhibits the reaction [[CCL3 protein co-treated with CCL6 protein co-treated with CCL17 protein] results in increased negative regulation of cardiac muscle cell differentiation], in Embryo, Mammalian, Fibroblasts, Cells, Cultured (PMID 31023824)
- [the compound co-treated with C 021 compound co-treated with Maraviroc] results in increased positive regulation of cardiac muscle cell differentiation, in Embryo, Mammalian, Fibroblasts, Cells, Cultured (PMID 31023824)
- [the compound co-treated with C 021 compound] results in increased positive regulation of cardiac muscle cell differentiation, in Embryo, Mammalian, Fibroblasts, Cells, Cultured (PMID 31023824)
- [the compound co-treated with Maraviroc] results in increased positive regulation of cardiac muscle cell differentiation, in Embryo, Mammalian, Fibroblasts, Cells, Cultured (PMID 31023824)
- the compound results in increased positive regulation of cardiac muscle cell differentiation, in Embryo, Mammalian, Fibroblasts, Cells, Cultured (PMID 31023824)

Compound: BX 471 (MeSH C411885)
